sodium arsenate
organism not stated, Comparative Toxicogenomics Database, MeSH C009277

Interactions in context:
- sodium arsenate promotes the reaction [VCP protein results in increased hydrolysis of Adenosine Triphosphate] (PMID 28636814)
